Characterised fungal biosynthetic genes: enfumafungin (FunBGCs)

Organism: Hormonema carpetanum ATCC 74360

Genes, in cluster order
- efuJ (AWW17220.1; 614 aa, +): hypothetical protein EfuJ